A pathway curated in 705 organisms.

Sub-pathway: protein N(6)-(lipoyl)lysine from octanoyl-[acyl-carrier-protein]
Members:
- Lipoyl synthase (EC 2.8.1.8), 45 proteins: [[Fe-S] cluster scaffold protein carrying a second [4Fe-4S](2+) cluster] + N(6)-octanoyl-L-lysyl-[protein] + 2 oxidized [2Fe-2S]-[ferredoxin] + 2 S-adenosyl-L-methionine + 4 H(+) = [[Fe-S] cluster scaffold protein] + N(6)-[(R)-dihydrolipoyl]-L-lysyl-[protein] + 4 Fe(3+) + 2 hydrogen sulfide + 2 5'-deoxyadenosine + 2 L-methionine + 2 reduced [2Fe-2S]-[ferredoxin]
- Octanoyltransferase LipM (EC 2.3.1.181), 20 proteins: octanoyl-[ACP] + L-lysyl-[protein] = N(6)-octanoyl-L-lysyl-[protein] + holo-[ACP] + H(+)
- Octanoyl-[GcvH]:protein N-octanoyltransferase (EC 2.3.1.204), 16 proteins: N(6)-octanoyl-L-lysyl-[glycine-cleavage complex H protein] + L-lysyl-[lipoyl-carrier protein] = N(6)-octanoyl-L-lysyl-[lipoyl-carrier protein] + L-lysyl-[glycine-cleavage complex H protein]
Step 1 of 2:
- Octanoyltransferase (EC 2.3.1.181), 426 proteins: octanoyl-[ACP] + L-lysyl-[protein] = N(6)-octanoyl-L-lysyl-[protein] + holo-[ACP] + H(+)
- Probable octanoyltransferase (EC 2.3.1.181), 5 proteins: octanoyl-[ACP] + L-lysyl-[protein] = N(6)-octanoyl-L-lysyl-[protein] + holo-[ACP] + H(+)
- Octanoyl-[acyl-carrier-protein]:protein N-octanoyltransferase LIPT2, mitochondrial (EC 2.3.1.181), 4 proteins: octanoyl-[ACP] + L-lysyl-[protein] = N(6)-octanoyl-L-lysyl-[protein] + holo-[ACP] + H(+)
- Octanoyltransferase, mitochondrial (EC 2.3.1.181), 2 proteins: octanoyl-[ACP] + L-lysyl-[protein] = N(6)-octanoyl-L-lysyl-[protein] + holo-[ACP] + H(+)
- Octanoyltransferase LIP2, mitochondrial (EC 2.3.1.181), 1 protein: octanoyl-[ACP] + L-lysyl-[protein] = N(6)-octanoyl-L-lysyl-[protein] + holo-[ACP] + H(+)
- Octanoyltransferase LIP2p, chloroplastic (EC 2.3.1.181), 1 protein: octanoyl-[ACP] + L-lysyl-[protein] = N(6)-octanoyl-L-lysyl-[protein] + holo-[ACP] + H(+)
- Octanoyltransferase LIP2p2, chloroplastic (EC 2.3.1.181), 1 protein: octanoyl-[ACP] + L-lysyl-[protein] = N(6)-octanoyl-L-lysyl-[protein] + holo-[ACP] + H(+)
- Putative lipoyltransferase 2, mitochondrial (EC 2.3.1.181), 1 protein: octanoyl-[ACP] + L-lysyl-[protein] = N(6)-octanoyl-L-lysyl-[protein] + holo-[ACP] + H(+)
- Probable octanoyltransferase 1 (EC 2.3.1.181), 1 protein: octanoyl-[ACP] + L-lysyl-[protein] = N(6)-octanoyl-L-lysyl-[protein] + holo-[ACP] + H(+)
- Probable octanoyltransferase 2 (EC 2.3.1.181), 1 protein: octanoyl-[ACP] + L-lysyl-[protein] = N(6)-octanoyl-L-lysyl-[protein] + holo-[ACP] + H(+)
Step 2 of 2:
- Lipoyl synthase (EC 2.8.1.8), 460 proteins: [[Fe-S] cluster scaffold protein carrying a second [4Fe-4S](2+) cluster] + N(6)-octanoyl-L-lysyl-[protein] + 2 oxidized [2Fe-2S]-[ferredoxin] + 2 S-adenosyl-L-methionine + 4 H(+) = [[Fe-S] cluster scaffold protein] + N(6)-[(R)-dihydrolipoyl]-L-lysyl-[protein] + 4 Fe(3+) + 2 hydrogen sulfide + 2 5'-deoxyadenosine + 2 L-methionine + 2 reduced [2Fe-2S]-[ferredoxin]
- Lipoyl synthase, mitochondrial (EC 2.8.1.8), 96 proteins: [[Fe-S] cluster scaffold protein carrying a second [4Fe-4S](2+) cluster] + N(6)-octanoyl-L-lysyl-[protein] + 2 oxidized [2Fe-2S]-[ferredoxin] + 2 S-adenosyl-L-methionine + 4 H(+) = [[Fe-S] cluster scaffold protein] + N(6)-[(R)-dihydrolipoyl]-L-lysyl-[protein] + 4 Fe(3+) + 2 hydrogen sulfide + 2 5'-deoxyadenosine + 2 L-methionine + 2 reduced [2Fe-2S]-[ferredoxin]
- Lipoyl synthase 1 (EC 2.8.1.8), 9 proteins: [[Fe-S] cluster scaffold protein carrying a second [4Fe-4S](2+) cluster] + N(6)-octanoyl-L-lysyl-[protein] + 2 oxidized [2Fe-2S]-[ferredoxin] + 2 S-adenosyl-L-methionine + 4 H(+) = [[Fe-S] cluster scaffold protein] + N(6)-[(R)-dihydrolipoyl]-L-lysyl-[protein] + 4 Fe(3+) + 2 hydrogen sulfide + 2 5'-deoxyadenosine + 2 L-methionine + 2 reduced [2Fe-2S]-[ferredoxin]
- Lipoyl synthase 2 (EC 2.8.1.8), 9 proteins: [[Fe-S] cluster scaffold protein carrying a second [4Fe-4S](2+) cluster] + N(6)-octanoyl-L-lysyl-[protein] + 2 oxidized [2Fe-2S]-[ferredoxin] + 2 S-adenosyl-L-methionine + 4 H(+) = [[Fe-S] cluster scaffold protein] + N(6)-[(R)-dihydrolipoyl]-L-lysyl-[protein] + 4 Fe(3+) + 2 hydrogen sulfide + 2 5'-deoxyadenosine + 2 L-methionine + 2 reduced [2Fe-2S]-[ferredoxin]
- Lipoyl synthase, chloroplastic (EC 2.8.1.8), 5 proteins: [[Fe-S] cluster scaffold protein carrying a second [4Fe-4S](2+) cluster] + N(6)-octanoyl-L-lysyl-[protein] + 2 oxidized [2Fe-2S]-[ferredoxin] + 2 S-adenosyl-L-methionine + 4 H(+) = [[Fe-S] cluster scaffold protein] + N(6)-[(R)-dihydrolipoyl]-L-lysyl-[protein] + 4 Fe(3+) + 2 hydrogen sulfide + 2 5'-deoxyadenosine + 2 L-methionine + 2 reduced [2Fe-2S]-[ferredoxin]
- Lipoyl synthase, apicoplast (EC 2.8.1.8), 5 proteins: [[Fe-S] cluster scaffold protein carrying a second [4Fe-4S](2+) cluster] + N(6)-octanoyl-L-lysyl-[protein] + 2 oxidized [2Fe-2S]-[ferredoxin] + 2 S-adenosyl-L-methionine + 4 H(+) = [[Fe-S] cluster scaffold protein] + N(6)-[(R)-dihydrolipoyl]-L-lysyl-[protein] + 4 Fe(3+) + 2 hydrogen sulfide + 2 5'-deoxyadenosine + 2 L-methionine + 2 reduced [2Fe-2S]-[ferredoxin]
- Lipoyl synthase 1, mitochondrial (EC 2.8.1.8), 4 proteins: [[Fe-S] cluster scaffold protein carrying a second [4Fe-4S](2+) cluster] + N(6)-octanoyl-L-lysyl-[protein] + 2 oxidized [2Fe-2S]-[ferredoxin] + 2 S-adenosyl-L-methionine + 4 H(+) = [[Fe-S] cluster scaffold protein] + N(6)-[(R)-dihydrolipoyl]-L-lysyl-[protein] + 4 Fe(3+) + 2 hydrogen sulfide + 2 5'-deoxyadenosine + 2 L-methionine + 2 reduced [2Fe-2S]-[ferredoxin]
- Lipoyl synthase 2, mitochondrial (EC 2.8.1.8), 4 proteins: [[Fe-S] cluster scaffold protein carrying a second [4Fe-4S](2+) cluster] + N(6)-octanoyl-L-lysyl-[protein] + 2 oxidized [2Fe-2S]-[ferredoxin] + 2 S-adenosyl-L-methionine + 4 H(+) = [[Fe-S] cluster scaffold protein] + N(6)-[(R)-dihydrolipoyl]-L-lysyl-[protein] + 4 Fe(3+) + 2 hydrogen sulfide + 2 5'-deoxyadenosine + 2 L-methionine + 2 reduced [2Fe-2S]-[ferredoxin]
- Lipoyl synthase 1, chloroplastic (EC 2.8.1.8), 4 proteins: [[Fe-S] cluster scaffold protein carrying a second [4Fe-4S](2+) cluster] + N(6)-octanoyl-L-lysyl-[protein] + 2 oxidized [2Fe-2S]-[ferredoxin] + 2 S-adenosyl-L-methionine + 4 H(+) = [[Fe-S] cluster scaffold protein] + N(6)-[(R)-dihydrolipoyl]-L-lysyl-[protein] + 4 Fe(3+) + 2 hydrogen sulfide + 2 5'-deoxyadenosine + 2 L-methionine + 2 reduced [2Fe-2S]-[ferredoxin]
- Lipoyl synthase 2, chloroplastic (EC 2.8.1.8), 4 proteins: [[Fe-S] cluster scaffold protein carrying a second [4Fe-4S](2+) cluster] + N(6)-octanoyl-L-lysyl-[protein] + 2 oxidized [2Fe-2S]-[ferredoxin] + 2 S-adenosyl-L-methionine + 4 H(+) = [[Fe-S] cluster scaffold protein] + N(6)-[(R)-dihydrolipoyl]-L-lysyl-[protein] + 4 Fe(3+) + 2 hydrogen sulfide + 2 5'-deoxyadenosine + 2 L-methionine + 2 reduced [2Fe-2S]-[ferredoxin]
- Lipoyl synthase, organellar chromatophore (EC 2.8.1.8), 1 protein: [[Fe-S] cluster scaffold protein carrying a second [4Fe-4S](2+) cluster] + N(6)-octanoyl-L-lysyl-[protein] + 2 oxidized [2Fe-2S]-[ferredoxin] + 2 S-adenosyl-L-methionine + 4 H(+) = [[Fe-S] cluster scaffold protein] + N(6)-[(R)-dihydrolipoyl]-L-lysyl-[protein] + 4 Fe(3+) + 2 hydrogen sulfide + 2 5'-deoxyadenosine + 2 L-methionine + 2 reduced [2Fe-2S]-[ferredoxin]

Pathway: protein lipoylation via endogenous pathway (protein modification).
